Reaction: Protein N-phosphohistidine + Arbutin <-> Protein histidine + Arbutin 6-phosphate (SABIO-RK)
Pathways: Glycolysis/Gluconeogenesis
KEGG Reaction: R05132